chloroprocaine
Homo sapiens, Comparative Toxicogenomics Database, MeSH C004616

Chloroprocaine results in decreased expression of protein:
- CCND1, MED19, PCNA (PMID 37650745)

Chloroprocaine results in decreased expression of mRNA:
- FAM225A, LINC00494, MED19 (PMID 37650745)

Chloroprocaine results in increased expression of mRNA:
- LINC01011, MIR3619, VLDLR-AS1 (PMID 37650745)

Chloroprocaine results in increased expression of protein:
- BAX (PMID 37650745)

Interactions in context:
- LINC00494 inhibits the reaction [chloroprocaine results in increased expression of BAX protein] (PMID 37650745)
- LINC00494 inhibits the reaction [chloroprocaine results in decreased expression of CCND1 protein] (PMID 37650745)
- LINC00494 inhibits the reaction [chloroprocaine results in decreased expression of MED19 mRNA] (PMID 37650745)
- LINC00494 inhibits the reaction [chloroprocaine results in decreased expression of MED19 protein] (PMID 37650745)
- LINC00494 inhibits the reaction [chloroprocaine results in decreased expression of PCNA protein] (PMID 37650745)
- LINC00494 inhibits the reaction [chloroprocaine results in increased expression of MIR3619 mRNA] (PMID 37650745)

Effects on cell and tissue processes:
- chloroprocaine results in increased apoptotic process, in Nervous System, Cell Line, Tumor (PMID 19224816)
- chloroprocaine results in increased apoptotic process, in MCF-7 Cells (PMID 37650745)
- chloroprocaine results in increased apoptotic process, in Breast, Cell Line, Tumor (PMID 37650745)
- LINC00494 inhibits the reaction [chloroprocaine results in increased apoptotic process], in MCF-7 Cells (PMID 37650745)
- LINC00494 inhibits the reaction [chloroprocaine results in increased apoptotic process], in Breast, Cell Line, Tumor (PMID 37650745)
- chloroprocaine results in decreased calcium-mediated signaling, in Nervous System, Cell Line, Tumor (PMID 19224816)
- chloroprocaine results in decreased cell chemotaxis, in MCF-7 Cells (PMID 37650745)
- chloroprocaine results in decreased cell chemotaxis, in Breast, Cell Line, Tumor (PMID 37650745)
- LINC00494 inhibits the reaction [chloroprocaine results in decreased cell chemotaxis], in MCF-7 Cells (PMID 37650745)
- LINC00494 inhibits the reaction [chloroprocaine results in decreased cell chemotaxis], in Breast, Cell Line, Tumor (PMID 37650745)
- chloroprocaine results in decreased cell population proliferation, in MCF-7 Cells (PMID 37650745)
- chloroprocaine results in decreased cell population proliferation, in Breast, Cell Line, Tumor (PMID 37650745)
- [chloroprocaine results in decreased cell population proliferation] which results in decreased expression of MKI67 protein, in MCF-7 Cells (PMID 37650745)
- LINC00494 inhibits the reaction [chloroprocaine results in decreased cell population proliferation], in MCF-7 Cells (PMID 37650745)
- LINC00494 inhibits the reaction [chloroprocaine results in decreased cell population proliferation], in Breast, Cell Line, Tumor (PMID 37650745)
- chloroprocaine results in decreased cellular metabolic process, in MCF-7 Cells (PMID 37650745)
- chloroprocaine results in decreased cellular metabolic process, in Breast, Cell Line, Tumor (PMID 37650745)
- LINC00494 inhibits the reaction [chloroprocaine results in decreased cellular metabolic process], in MCF-7 Cells (PMID 37650745)
- LINC00494 inhibits the reaction [chloroprocaine results in decreased cellular metabolic process], in Breast, Cell Line, Tumor (PMID 37650745)
- chloroprocaine results in increased regulation of heart rate, in Cardiovascular System (PMID 1626679)
